Technetium Immobilization degradation pathway (EAWAG Biocatalysis/Biodegradation Database)

Technetium Immobilization Map
Technitium-99, a fission product of uranium, is formed during nuclear reactions and has been released into the environment during weapon testing and the disposal of low- and intermediate-level wastes. As a result, 99Tc has been found in ground water at the sites where nuclear wastes have been reprocessed or stored and it remains a significant contaminant in effluents from nuclear fuel reprocessing plants. More information on this element can be found at the Web Elements Tc page.
The dissimilatory Fe(III)-reducing bacterium, Geobacter sulfurreducens, reduces and precipitates Tc(VII) by two mechanisms. Washed cell suspensions of G. sulfurreducens couple the oxidation of hydrogen to enzymatic reduction of Tc(VII) to Tc(IV), leading to the precipitation of TcO2. This bacterium can also reduce Tc(VII) to Tc(IV) abiotically via an indirect, Fe(II)-mediated mechanism. Acetate supports the reduction of Fe(III), and the Fe(II) formed is able to transfer electrons abiotically to Tc(VII). This reaction is enhanced by the addition of low concentrations of the electron shuttle anthranquinone-2,6-disulfonate (AQDS) (Lloyd et al., 2000).
Organisms known to start this pathway: Geobacter sulfurreducens; Shewanella oneidensis; Shewanella putrefaciens.

Reactions in order from the starting compound:
1. Pertechnetate ion + 3/2H2 => Technetium (IV) oxide + H2O + OH-; catalysed by technetium (VII) reductase (EC 1.12.-.-); reference: Lloyd JR, Sole VA, Van Praagh CV, Lovley DR. Appl Environ Microbiol (2000) 66(9): 3743-9.
2. Pertechnetate ion + 3Fe+2 + 4H+ => Technetium (IV) oxide + 3Fe+3 + 2H2O; catalysed by no enzyme named; reference: Lloyd JR, Sole VA, Van Praagh CV, Lovley DR. Appl Environ Microbiol (2000) 66(9): 3743-9.

Text map:
                      Tc(VII)O4-                             Tc(VII)O4-
              Geobacter sulfurreducens
              Shewanella putrefaciens
              Shewanella oneidensis
                          |                                      |
                          |                                      |
                          |                                      |
                          | Tc(VII) reductase                    | A
                          |                                      |
                          |                                      |
                          |                                      |
                          |                                      |
                          v                                      v
                      Tc(IV)O2                               Tc(IV)O2